MNXR206545: reaction in the MetaNetX namespace

Reaction: L-alanine (MNXM1105732) + glycine (MNXM29) + Somatostatin fragment 3-14 (MNXM82431) = Somatostatin (MNXM1560405) + 2 H2O (WATER)
Not balanced or not checked.
Compounds:
- L-alanine (MNXM1105732; chebi:57972), C3H7NO2, charge 0, SMILES C[C@H]([NH3+])C(=O)[O-]
- glycine (MNXM29; chebi:57305), C2H5NO2, charge 0, SMILES [NH3+]CC(=O)[O-]
- Somatostatin fragment 3-14 (MNXM82431; hmdb:HMDB0013071), C72H98N16O17S2, charge 0, SMILES CC(O)C1NC(=O)[C@@H](CCCCN)NC(=O)[C@@H](CC2=CNC3=CC=CC=C23)NC(=O)[C@@H](CC2=CC=CC=C2)NC(=O)[C@@H](CC2=CC=CC=C2)NC(=O)[C@@H](CC(N)=O)NC(=O)[C@@H](CCCCN)NC(=O)[C@@H](N)CSSCC[C@@H](C(=O)O)NC(=O)[C@@H](CO)NC(=O)[C@@H]([C@H](C)O)NC(=O)[C@@H](CC2=CC=CC=C2)NC1=O
- Somatostatin (MNXM1560405; vmhM:CE5782), C76H104N18O19S2, charge 0, SMILES [H]/N=C(/O)C[C@@H]1N=C(O)[C@@H](CCCCN)N=C(O)[C@H](N=C(O)CN=C(O)[C@H](C)N)CSSC[C@@H](C(=O)O)N=C(O)[C@H](CO)N=C(O)[C@@H]([C@@H](C)O)N=C(O)[C@H](CC2=CC=CC=C2)N=C(O)[C@@H]([C@@H](C)O)N=C(O)[C@H](CCCCN)N=C(O)[C@@H](CC2=CNC3=CC=CC=C23)N=C(O)[C@H](CC2=CC=CC=C2)N=C(O)[C@@H](CC2=CC=CC=C2)N=C1O
- H2O (WATER; mnx:WATER), H2O, charge 0, SMILES [H]O[H]

The same reaction in each source database:
- VMH RE2265C: 2 Water + Somatostatin => L-alanine + Glycine + Somatostatin fragment 3-14
